Experimental Models and Their Applicability in Inflammation Studies: Rodents, Fish, and Nematodes
Experimental Models and Their Applicability in Inflammation Studies: Rodents, Fish, and Nematodes. Ana Emilia Nascimento Lemos, et al. Int J Mol Sci. 2025 Jul;26(13). PMC12250041, F1

Similarities in immune response pathways between zebrafish and humans, highlighting receptor activation Toll-like: Toll-like receptor 2 (TLR2), Toll-like receptor 3 (TLR3), Toll-like receptor 4 (TLR4), and their myeloid differentiation factor signaling pathways 88 (MyD88), transcription activator signal transducers 1 (STAT 1) and Nuclear Factor Kappa B (NF-κB)

Possible Homo sapiens genes, matched automatically to the figure's text: TLR2, TLR3, TLR4, MYD88, STAT1
